L-asparagine biosynthesis in Streptococcus pneumoniae (strain Taiwan19F-14)

Class: Amino-acid biosynthesis

Sub-pathway: L-asparagine from L-aspartate (ammonia route)
Step 1 of 1: Aspartate--ammonia ligase, gene asnA (SPT_1950), UniProt C1CTM5, EC 6.3.1.1
  L-aspartate + NH4(+) + ATP = L-asparagine + AMP + diphosphate + H(+) [RHEA:11372]
  Location: Cytoplasm
  Evidence for the pathway: by sequence model
